Thiamine diphosphate biosynthesis in Coxiella burnetii (strain CbuK_Q154) (Coxiella burnetii (strain Q154))

Class: Cofactor biosynthesis

Member: Phosphomethylpyrimidine synthase, gene thiC (CbuK_0526), UniProt B6J5W3, EC 4.1.99.17
  5-amino-1-(5-phospho-beta-D-ribosyl)imidazole + S-adenosyl-L-methionine = 4-amino-2-methyl-5-(phosphooxymethyl)pyrimidine + CO + 5'-deoxyadenosine + formate + L-methionine + 3 H(+) [RHEA:24840]
  Cofactors: [4Fe-4S] cluster
  Evidence for the pathway: by sequence model
Member: Thiazole synthase, gene thiG (CbuK_0529), UniProt B6J5W6, EC 2.8.1.10
  [ThiS sulfur-carrier protein]-C-terminal-Gly-aminoethanethioate + 2-iminoacetate + 1-deoxy-D-xylulose 5-phosphate = [ThiS sulfur-carrier protein]-C-terminal Gly-Gly + 2-[(2R,5Z)-2-carboxy-4-methylthiazol-5(2H)-ylidene]ethyl phosphate + 2 H2O + H(+) [RHEA:26297]
  Location: Cytoplasm
  Function: Catalyzes the rearrangement of 1-deoxy-D-xylulose 5-phosphate (DXP) to produce the thiazole phosphate moiety of thiamine. Sulfur is provided by the thiocarboxylate moiety of the carrier protein ThiS. In vitro, sulfur can be provided by H(2)S.
  Evidence for the pathway: by sequence model
